regulation of neurogenesis enabled by mfge8a Drer
GO-CAM causal activity model. Organism: Danio rerio.
Gene products: mfge8a

Activities in causal order:
1. activity of mfge8a [PMID 36785975]
   occurs in: ventricular zone [PMID 36785975]
   is causally upstream of or within step 3 (regulation of neurogenesis) [PMID 36785975]; step 2 (Notch signaling pathway) [PMID 36785975]
2. Notch signaling pathway
   occurs in: brain [PMID 36785975]
3. regulation of neurogenesis
   occurs in: radial glial cell [PMID 36785975]